fcho1 (ZFIN:ZDB-GENE-120613-1)
GO-CAM causal activity model. Organism: Danio rerio.

Annotated activities:
- fcho1 acts causally upstream of or within BMP signaling pathway [PMID 22484487]
- fcho1 acts causally upstream of or within dorsal/ventral pattern formation [PMID 22484487]
Other statements:
- fcho1 (located in plasma membrane) [PMID 22484487]